Activation mechanisms of the Hippo kinase signaling cascade
Activation mechanisms of the Hippo kinase signaling cascade. Sung Jun Bae, et al. Biosci Rep. 2018 Aug 31;38(4):BSR20171469. PMC6131212, F7

Key phosphorylation events are indicated by dark red arrows

Possible Homo sapiens genes, matched automatically to the figure's text: SAV1, MST1, SLMAP, LATS1, LATS2
Possible Mus musculus genes, matched automatically to the figure's text: Sav1, Mst1, Hm, Slmap, Lats1, Lats2
